Relations of Homo sapiens PNP in HumanCyc, through Pathway Commons
The pairs below are inferred automatically from reactions and complexes. Any citations are for those, not for the pair itself.

PNP catalyses a step that follows the step catalysed by DNM1 [PMID 114517, 412851, 12180982]; DNM1L [PMID 114517, 412851, 12180982]; DNM2 [PMID 114517, 412851, 12180982]; DNM3 [PMID 114517, 412851, 12180982]; LHPP [PMID 114517, 412851, 656444, 1384322, 2104852, 3029074 and 7 more]; LSG1 [PMID 114517, 412851, 12180982]; MTG1 [PMID 114517, 412851, 12180982]; NAXD [PMID 114517, 412851, 12180982, 21994945]; NOCT [PMID 114517, 412851, 12180982, 31147539]; NTPCR [PMID 114517, 412851, 12180982, 17291528]; PPA1 [PMID 114517, 412851, 656444, 1384322, 2104852, 3029074 and 7 more]; PPA2 [PMID 114517, 412851, 12180982]; PRUNE1 [PMID 114517, 412851, 12180982].